Pathway: S-adenosyl-L-methionine biosynthesis
Organism: Hahella chejuensis (strain KCTC 2396)

Class: Amino-acid biosynthesis

Sub-pathway: S-adenosyl-L-methionine from L-methionine
Step 1 of 1: S-adenosylmethionine synthase, gene metK (HCH_01533), UniProt Q2SLT3, EC 2.5.1.6
  L-methionine + ATP + H2O = S-adenosyl-L-methionine + phosphate + diphosphate [RHEA:21080]
  Cofactors: Mg(2+), K(+)
  Location: Cytoplasm
  Function: Catalyzes the formation of S-adenosylmethionine (AdoMet) from methionine and ATP. The overall synthetic reaction is composed of two sequential steps, AdoMet formation and the subsequent tripolyphosphate hydrolysis which occurs prior to release of AdoMet from the enzyme.
  Evidence for the pathway: by sequence model
